Singh2006_TCA_mtu_model2 (BioModels BIOMD0000000218)

Organism: Mycobacterium tuberculosis
Publication: PMID 16887020
Annotated as: KEGG ko00020, GO:0006099, GO:0006097, Reactome REACT_1785

This a model from the article:
Kinetic modeling of tricarboxylic acid cycle and glyoxylate bypass in Mycobacterium tuberculosis, and its application to assessment of drug targets.
Singh VK , Ghosh I Theor Biol Med Model 2006 Aug 3;3:27 16887020 ,
Abstract:
BACKGROUND: Targeting persistent tubercule bacilli has become an important challenge in the development of anti-tuberculous drugs. As the glyoxylate bypass is essential for persistent bacilli, interference with it holds the potential for designing new antibacterial drugs. We have developed kinetic models of the tricarboxylic acid cycle and glyoxylate bypass in Escherichia coli and Mycobacterium tuberculosis, and studied the effects of inhibition of various enzymes in the M. tuberculosis model. RESULTS: We used E. coli to validate the pathway-modeling protocol and showed that changes in metabolic flux can be estimated from gene expression data. The M. tuberculosis model reproduced the observation that deletion of one ofthe two isocitrate lyase genes has little effect on bacterial growth in macrophages, but deletion of both genes leads to the elimination of the bacilli from the lungs. It also substantiated the inhibition of isocitrate lyases by 3-nitropropionate. On the basis of our simulation studies, we propose that: (i) fractional inactivation of both isocitrate dehydrogenase 1 and isocitrate dehydrogenase 2 is required for a flux through the glyoxylate bypass in persistent mycobacteria; and (ii) increasing the amount of active isocitrate dehydrogenases can stop the flux through the glyoxylate bypass, so the kinase that inactivates isocitrate dehydrogenase 1 and/or the proposed inactivator of isocitrate dehydrogenase 2 is a potential target for drugs against persistent mycobacteria. In addition, competitive inhibition of isocitrate lyases along with a reduction in the inactivation of isocitrate dehydrogenases appears to be a feasible strategy for targeting persistent mycobacteria. CONCLUSION: We used kinetic modeling of biochemical pathways to assess various potential anti-tuberculous drug targets that interfere with the glyoxylate bypass flux, and indicated the type of inhibition needed to eliminate the pathogen. The advantage of such an approach to the assessment of drug targets is that it facilitates the study of systemic effect(s) of the modulation of the target enzyme(s) in the cellular environment.


Species
- aca: initial 0.5; fixed; CHEBI:15351; KEGG C00024
- oaa: initial 0.0003; fixed; CHEBI:30744; KEGG C00036
- coa: initial 0.0001; fixed; CHEBI:15346; KEGG C00010
- cit: initial 3.4; CHEBI:30769; KEGG C00158
- icit: initial 0.06; CHEBI:30887; KEGG C00311
- akg: initial 0.96; CHEBI:30915; KEGG C00026
- ssa: initial 0.03; CHEBI:16265; KEGG C00232
- suc: initial 2.464; CHEBI:15741; KEGG C00042
- sca: initial 0.04; CHEBI:15380; KEGG C00091
- fa: initial 0.08528; CHEBI:18012; KEGG C00122
- mal: initial 0.408; CHEBI:6650; KEGG C00711
- gly: initial 0.114; CHEBI:16891; KEGG C00048
- biosyn: initial 0.1; fixed

Reactions
1. CS: aca + oaa <=> coa + cit
   rate = cell * (Vf_cs * aca / Kaca_cs * oaa / Koaa_cs - Vr_cs * coa / Kcoa_cs * cit / Kcit_cs) / ((1 + aca / Kaca_cs + coa / Kcoa_cs) * (1 + oaa / Koaa_cs + cit / Kcit_cs))
   with Vf_cs = 64.8 mM per min, Kaca_cs = 0.05 mM, Koaa_cs = 0.012 mM, Vr_cs = 0.648 mM per min, Kcoa_cs = 0.5 mM, Kcit_cs = 0.12 mM
   KEGG R00351
2. ACN: cit <=> icit
   rate = cell * (Vf_acn * cit / Kcit_acn - Vr_acn * icit / Kicit_acn) / (1 + cit / Kcit_acn + icit / Kicit_acn)
   with Vf_acn = 31.2 mM per min, Kcit_acn = 1.7 mM, Vr_acn = 0.312 mM per min, Kicit_acn = 0.7 mM
   KEGG R01324
3. ICD1: icit <=> akg
   rate = cell * (Vf_icd1 * icit / Kicit_icd1 - Vr_icd1 * akg / Kakg_icd1) / (1 + icit / Kicit_icd1 + akg / Kakg_icd1)
   with Vf_icd1 = 10.2 mM per min, Kicit_icd1 = 0.03 mM, Vr_icd1 = 0.102 mM per min, Kakg_icd1 = 0.3 mM
   KEGG R00709
4. ICD2: icit <=> akg
   rate = cell * (Vf_icd2 * icit / Kicit_icd2 - Vr_icd2 * akg / Kakg_icd2) / (1 + icit / Kicit_icd2 + akg / Kakg_icd2)
   with Vf_icd2 = 9.965 mM per min, Kicit_icd2 = 0.06 mM, Vr_icd2 = 0.09965 mM per min, Kakg_icd2 = 0.6 mM
   KEGG R00709
5. KGD: akg <=> ssa
   rate = cell * (Vf_kgd * akg / Kakg_kgd - Vr_kgd * ssa / Kssa_kgd) / (1 + akg / Kakg_kgd + ssa / Kssa_kgd)
   with Vf_kgd = 48.3 mM per min, Kakg_kgd = 0.48 mM, Vr_kgd = 0.483 mM per min, Kssa_kgd = 4.8 mM
   KEGG R00272
6. SSADH: ssa <=> suc
   rate = cell * (Vf_ssadh * ssa / Kssa_ssadh - Vr_ssadh * suc / Ksuc_ssadh) / (1 + ssa / Kssa_ssadh + suc / Ksuc_ssadh)
   with Vf_ssadh = 6.51 mM per min, Kssa_ssadh = 0.015 mM, Vr_ssadh = 0.0651 mM per min, Ksuc_ssadh = 0.15 mM
   KEGG R00713
7. ScAS: sca <=> suc
   rate = cell * (Vf_scas * sca / Ksca_scas - Vr_scas * suc / Ksuc_scas) / (1 + sca / Ksca_scas + suc / Ksuc_scas)
   with Vf_scas = 1.2 mM per min, Ksca_scas = 0.02 mM, Vr_scas = 0.012 mM per min, Ksuc_scas = 5 mM
   KEGG R00407
8. SDH: suc <=> fa
   rate = cell * (Vf_sdh * suc / Ksuc_sdh - Vr_sdh * fa / Kfa_sdh) / (1 + suc / Ksuc_sdh + fa / Kfa_sdh)
   with Vf_sdh = 1.02 mM per min, Ksuc_sdh = 0.12 mM, Vr_sdh = 1.02 mM per min, Kfa_sdh = 0.15 mM
   KEGG R00402
9. FUM: fa <=> mal
   rate = cell * (Vf_fum * fa / Kfa_fum - Vr_fum * mal / Kmal_fum) / (1 + fa / Kfa_fum + mal / Kmal_fum)
   with Vf_fum = 87.7 mM per min, Kfa_fum = 0.25 mM, Vr_fum = 87.7 mM per min, Kmal_fum = 2.38 mM
   KEGG R01082
10. MDH: mal <=> oaa
   rate = cell * (Vf_mdh * mal / Kmal_mdh - Vr_mdh * oaa / Koaa_mdh) / (1 + mal / Kmal_mdh + oaa / Koaa_mdh)
   with Vf_mdh = 184 mM per min, Kmal_mdh = 0.833 mM, Vr_mdh = 184 mM per min, Koaa_mdh = 0.0443 mM
   KEGG R00342
11. ICL1: icit <=> suc + gly
   rate = cell * (Vf_icl1 * icit / Kicit_icl1 - Vr_icl1 * suc / Ksuc_icl1 * gly / Kgly_icl1) / (1 + icit / Kicit_icl1 + suc / Ksuc_icl1 + gly / Kgly_icl1 + icit / Kicit_icl1 * suc / Ksuc_icl1 + suc / Ksuc_icl1 * gly / Kgly_icl1)
   with Vf_icl1 = 1.172 mM per min, Kicit_icl1 = 0.145 mM, Vr_icl1 = 0.01172 mM per min, Ksuc_icl1 = 0.59 mM, Kgly_icl1 = 0.13 mM
   KEGG R00479
12. ICL2: icit <=> suc + gly
   rate = cell * (Vf_icl2 * icit / Kicit_icl2 - Vr_icl2 * suc / Ksuc_icl2 * gly / Kgly_icl2) / (1 + icit / Kicit_icl2 + suc / Ksuc_icl2 + gly / Kgly_icl2 + icit / Kicit_icl2 * suc / Ksuc_icl2 + suc / Ksuc_icl2 * gly / Kgly_icl2)
   with Vf_icl2 = 0.391 mM per min, Kicit_icl2 = 1.3 mM, Vr_icl2 = 0.00391 mM per min, Ksuc_icl2 = 5.9 mM, Kgly_icl2 = 1.3 mM
   KEGG R00479
13. MS: gly + aca <=> mal + coa
   rate = cell * (Vf_ms * gly / Kgly_ms * aca / Kaca_ms - Vr_ms * mal / Kmal_ms * coa / Kcoa_ms) / ((1 + gly / Kgly_ms + mal / Kmal_ms) * (1 + aca / Kaca_ms + coa / Kcoa_ms))
   with Vf_ms = 20 mM per min, Kgly_ms = 0.057 mM, Kaca_ms = 0.03 mM, Vr_ms = 0.2 mM per min, Kmal_ms = 1 mM, Kcoa_ms = 0.1 mM
   KEGG R00472
14. SYN: akg <=> biosyn
   modifier: icit (raises the rate)
   rate = cell * 0.0341 * ((Vf_icd1 * icit / Kicit_icd1 - Vr_icd1 * akg / Kakg_icd1) / (1 + icit / Kicit_icd1 + akg / Kakg_icd1) + (Vf_icd2 * icit / Kicit_icd2 - Vr_icd2 * akg / Kakg_icd2) / (1 + icit / Kicit_icd2 + akg / Kakg_icd2))
   with Vf_icd1 = 10.2 mM per min, Kicit_icd1 = 0.03 mM, Vr_icd1 = 0.102 mM per min, Kakg_icd1 = 0.3 mM, Vf_icd2 = 9.965 mM per min, Kicit_icd2 = 0.06 mM, Vr_icd2 = 0.09965 mM per min, Kakg_icd2 = 0.6 mM
   GO:0006103